# STAT1 (signal transducer and activator of transcription 1) (part 2 of 2)

Organism: Homo sapiens
Source: OmniPath curated transcription factor targets

Targets, with the resources that list them, continued:
- ISG20: CollecTRI, DoRothEA, DoRothEA-A, ORegAnno, PAZAR, ReMap; PMID 10871365
- ISM2: DoRothEA, ENCODE-distal, PAZAR
- ITGA5: DoRothEA, ENCODE-distal, PAZAR
- ITGB6 (integrin subunit beta 6): DoRothEA, PAZAR; PMID 17558387
- ITIH2: DoRothEA, ENCODE-distal, PAZAR
- ITIH4: DoRothEA, PAZAR; PMID 17558387
- ITPKC: DoRothEA, ENCODE-proximal, PAZAR
- IVL: CollecTRI, DoRothEA, ExTRI, NTNU.Curated, TRRUST; PMID 10585866
- JAK2: CollecTRI, DoRothEA, ExTRI, PAZAR, TRRUST; PMID 12223098, 21239533
- JDP2: DoRothEA, PAZAR; PMID 17558387
- KCND2: DoRothEA, PAZAR; PMID 17558387
- KIAA0040: DoRothEA, ENCODE-proximal, HOCOMOCO, PAZAR
- KIF2A: ARACNe-GTEx, CollecTRI, DoRothEA, DoRothEA-A, ENCODE-proximal, ORegAnno, PAZAR; PMID 19122651, 22951020
- KLF6 (KLF transcription factor 6): DoRothEA, PAZAR, ReMap; PMID 17558387
- KLF7: DoRothEA, PAZAR, ReMap; PMID 17558387
- KLHDC7B: ENCODE-proximal
- KMT2E: DoRothEA, PAZAR; PMID 17558387
- KNCN: DoRothEA, ENCODE-proximal, PAZAR
- KRT17: CollecTRI, DoRothEA, PAZAR, SIGNOR, TRRUST; PMID 21796151
- KRT23: ENCODE-distal
- KRT6A (keratin 6A): DoRothEA, PAZAR; PMID 17558387
- LAMP1: DoRothEA, ENCODE-proximal, PAZAR
- LAP3: ARACNe-GTEx, CollecTRI, DoRothEA, DoRothEA-A, ENCODE-proximal, ORegAnno, PAZAR; PMID 22951020
- LAPTM4B: ARACNe-GTEx, DoRothEA, JASPAR, PAZAR; PMID 17558387
- LAPTM5: DoRothEA, ENCODE-distal, PAZAR, ReMap
- LCN2: CollecTRI, DoRothEA, ExTRI, NTNU.Curated, TRRUST; PMID 24049731, 24391115
- LGALS3BP: DoRothEA, ENCODE-proximal, PAZAR
- LIMA1: DoRothEA, PAZAR; PMID 17558387
- LIMCH1: DoRothEA, HOCOMOCO, PAZAR; PMID 17558387
- LRCH2: DoRothEA, PAZAR; PMID 17558387
- LRRC61: DoRothEA, ENCODE-proximal, PAZAR
- LRRN3: DoRothEA, PAZAR; PMID 17558387
- LY6E (lymphocyte antigen 6 family member E): ARACNe-GTEx, DoRothEA, ENCODE-proximal, PAZAR
- LY86: DoRothEA, ENCODE-distal, PAZAR
- LY96 (lymphocyte antigen 96): CollecTRI, DoRothEA, ExTRI, PAZAR, TRRUST; PMID 21572044
- LZTR1: ENCODE-proximal
- MACF1 (microtubule actin crosslinking factor 1): DoRothEA, PAZAR, ReMap; PMID 17558387
- MACROD2: DoRothEA, PAZAR; PMID 17558387
- MAD2L1BP: ENCODE-proximal
- MAGEC2: ENCODE-distal
- MAN1A1: CollecTRI, DoRothEA, DoRothEA-A, ORegAnno, PAZAR; PMID 22951020
- MAPK1: CollecTRI, ENCODE-proximal, ExTRI; PMID 24218138
- MARCHF7: DoRothEA, PAZAR; PMID 17558387
- MED15: DoRothEA, ENCODE-proximal, PAZAR, ReMap
- MED16: CollecTRI, DoRothEA, DoRothEA-A, ENCODE-proximal, HOCOMOCO, ORegAnno, PAZAR; PMID 22951020
- MET: CollecTRI, DoRothEA, DoRothEA-A, PAZAR, RegNetwork, TRED; PMID 17558387
- MITD1: ENCODE-proximal
- MMP13: CollecTRI, DoRothEA, ExTRI, GEREDB, PAZAR, SIGNOR, TRRUST; PMID 10645003, 17179173, 17208315
- MMP9: CollecTRI, DoRothEA, ExTRI, GEREDB, NTNU.Curated, ReMap, TRRUST; PMID 10817568, 15247301, 18028425, 19616522, 19965686
- MRAS: DoRothEA, PAZAR; PMID 17558387
- MRPL30 (mitochondrial ribosomal protein L30): DoRothEA, ENCODE-proximal, PAZAR
- MRPL40 (mitochondrial ribosomal protein L40): DoRothEA, ENCODE-proximal, PAZAR
- MRPS30: DoRothEA, PAZAR; PMID 17558387
- MTCH2 (mitochondrial carrier 2): DoRothEA, PAZAR; PMID 17558387
- MTMR9: CollecTRI, DoRothEA, DoRothEA-A, ORegAnno, PAZAR; PMID 22951020
- MUC1: CollecTRI, DoRothEA, DoRothEA-A, ENCODE-proximal, ExTRI, HOCOMOCO, ORegAnno, PAZAR, RegNetwork, TFactS, TRED, TRRUST; PMID 11084045, 17151127, 19122651
- MUC4: CollecTRI, DoRothEA, DoRothEA-A, ExTRI, GEREDB, IntAct, SIGNOR, TRRUST; PMID 17525742, 19757157, 22537161, 22757586
- MVP: ARACNe-GTEx, CollecTRI, DoRothEA, DoRothEA-A, ExTRI, ORegAnno, PAZAR, TRRUST; PMID 16418217
- MX1 (MX dynamin like GTPase 1): ARACNe-GTEx, CollecTRI, DoRothEA, DoRothEA-A, ENCODE-proximal, KEGG, ORegAnno, PAZAR; PMID 9781817
- MYCT1: DoRothEA, PAZAR; PMID 17558387
- MYEOV: DoRothEA, ENCODE-distal, PAZAR
- MYL3: PAZAR; PMID 17558387
- MYO10: DoRothEA, ENCODE-distal, PAZAR
- MYO16: DoRothEA, ENCODE-distal, PAZAR
- MYO18A: DoRothEA, PAZAR, ReMap; PMID 17558387
- MYO1E: DoRothEA, PAZAR; PMID 17558387
- MYRFL: DoRothEA, PAZAR; PMID 17558387
- NAPA: DoRothEA, ENCODE-proximal, PAZAR
- NAPSA: ENCODE-distal
- NBPF1: ENCODE-proximal
- NCOA1: DoRothEA, PAZAR; PMID 17558387
- NEK7: DoRothEA, PAZAR; PMID 17558387
- NFKB2 (nuclear factor kappa B subunit 2): DoRothEA, PAZAR; PMID 17558387
- NFKBIZ: DoRothEA, PAZAR, ReMap; PMID 17558387
- NFYC: DoRothEA, PAZAR; PMID 17558387
- NKD1: ENCODE-distal
- NLRC5: ARACNe-GTEx, DoRothEA, ENCODE-proximal, PAZAR, ReMap
- NMI: ARACNe-GTEx, CollecTRI, DoRothEA, DoRothEA-A, ENCODE-proximal, ORegAnno, PAZAR; PMID 22951020
- NNMT: DoRothEA, ENCODE-proximal, PAZAR
- NOL10: DoRothEA, ENCODE-proximal, PAZAR
- NOP53: DoRothEA, ENCODE-distal, PAZAR
- NOS2: CollecTRI, DoRothEA, DoRothEA-A, ExTRI, KEGG, ORegAnno, PAZAR, Pavlidis2021, RegNetwork, SIGNOR, TRED, TRRUST; PMID 10848596, 10882409, 11438703, 12162464, 12417260, 12586443, 12902503, 14530341 and 17 more
- NOTUM: ENCODE-distal
- NOX1: CollecTRI, DoRothEA, TRRUST; PMID 19834108
- NOX4: CollecTRI, DoRothEA, HOCOMOCO, JASPAR, TRRUST; PMID 19834108
- NOX5: CollecTRI, DoRothEA, IntAct, TRRUST; PMID 22348975
- NPAS3: DoRothEA, PAZAR; PMID 17558387
- NR1H2: DoRothEA, ENCODE-proximal, PAZAR
- NR1H4: CollecTRI, DoRothEA, DoRothEA-A, HTRI, HTRIdb, PAZAR, TRRUST; PMID 19393742
- NRP1: ARACNe-GTEx, DoRothEA, HOCOMOCO, PAZAR; PMID 17558387
- NSMCE2: DoRothEA, PAZAR; PMID 17558387
- NUCB1: DoRothEA, ENCODE-proximal, PAZAR
- NUP107: ARACNe-GTEx, DoRothEA, ENCODE-proximal, PAZAR
- NUP214: ENCODE-proximal
- NUPR1: DoRothEA, ENCODE-proximal, PAZAR
- OAS1: ARACNe-GTEx, CollecTRI, DoRothEA, DoRothEA-A, ENCODE-proximal, ExTRI, KEGG, NTNU.Curated, ORegAnno, PAZAR; PMID 22305621, 23110939, 2456211
- OAS2: ARACNe-GTEx, DoRothEA, ENCODE-proximal, KEGG, PAZAR
- OAS3: ARACNe-GTEx, DoRothEA, ENCODE-proximal, KEGG, PAZAR
- OPRM1: CollecTRI, DoRothEA, DoRothEA-A, ExTRI, ORegAnno, PAZAR, TRRUST; PMID 15448191, 18284609
- P2RX6: ENCODE-proximal
- PALB2: ENCODE-proximal
- PARP9: ENCODE-proximal
- PARVA: DoRothEA, PAZAR; PMID 17558387
- PBX3 (PBX homeobox 3): DoRothEA, PAZAR; PMID 17558387
- PCDHB5: ENCODE-distal
- PDE1A: DoRothEA, PAZAR; PMID 17558387
- PDE4D (phosphodiesterase 4D): DoRothEA, PAZAR, ReMap; PMID 17558387
- PDE4DIP: DoRothEA, ENCODE-proximal, HOCOMOCO, JASPAR, PAZAR
- PDIK1L: DoRothEA, PAZAR; PMID 17558387
- PI4KA: DoRothEA, ENCODE-proximal, PAZAR
- PIGZ: ENCODE-distal
- PIK3R5: DoRothEA, ENCODE-distal, PAZAR, ReMap
- PIM1: CollecTRI, DoRothEA, HOCOMOCO, KEGG, KEGG-MEDICUS, PAZAR, ReMap, RegNetwork, TRED, TRRUST; PMID 10068671
- PLA2G4A: DoRothEA, PAZAR; PMID 17558387
- PLCG2: DoRothEA, ENCODE-distal, PAZAR, ReMap
- PLEKHA6: DoRothEA, PAZAR; PMID 17558387
- PLK2: DoRothEA, PAZAR; PMID 17558387
- PLPP3: DoRothEA, PAZAR; PMID 17558387
- PLSCR1: ARACNe-GTEx, CollecTRI, DoRothEA, DoRothEA-A, ENCODE-proximal, PAZAR, TRRUST; PMID 16260419, 19122651
- PLSCR4: DoRothEA, ENCODE-proximal, PAZAR
- PLXNB1: PAZAR; PMID 17558387
- PMF1: ENCODE-proximal
- PML: CollecTRI, DoRothEA, ENCODE-proximal, ExTRI, PAZAR, TRRUST; PMID 15519999, 21115099, 22589541
- PNPT1: DoRothEA, ENCODE-proximal, PAZAR
- POLR3A: ARACNe-GTEx, DoRothEA, ENCODE-proximal, PAZAR
- POPDC2: DoRothEA, PAZAR; PMID 17558387
- POU2F3: DoRothEA, PAZAR; PMID 17558387
- POU5F1B: DoRothEA, PAZAR; PMID 17558387
- PPARA: CollecTRI, DoRothEA, ExTRI, PAZAR, TRRUST; PMID 24242046
- PPIL2: ENCODE-proximal
- PPIP5K2: CollecTRI, DoRothEA, DoRothEA-A, ORegAnno, PAZAR; PMID 22951020
- PPM1F: DoRothEA, ENCODE-proximal, PAZAR
- PRAME: DoRothEA, ENCODE-proximal, PAZAR
- PRKACA: DoRothEA, ENCODE-distal, PAZAR
- PRKCE: CollecTRI, DoRothEA, ExTRI, IntAct, PAZAR, ReMap, TRRUST; PMID 24825907
- PRMT1: DoRothEA, ENCODE-distal, PAZAR
- PROX1: DoRothEA, PAZAR; PMID 17558387
- PSMB3: DoRothEA, ENCODE-proximal, PAZAR
- PSMB8: ARACNe-GTEx, DoRothEA, ENCODE-proximal, PAZAR
- PSMB9: ARACNe-GTEx, CollecTRI, DoRothEA, DoRothEA-A, ENCODE-proximal, ExTRI, NTNU.Curated, PAZAR, RegNetwork, TRED, TRRUST; PMID 10764778, 10921891, 14735146, 16512786, 16703666, 19122651, 9632673
- PSMD1: ARACNe-GTEx, DoRothEA, JASPAR, PAZAR; PMID 17558387
- PTGS2: CollecTRI, DoRothEA, ExTRI, PAZAR, TRRUST; PMID 10433370, 12586443, 16685393, 17016440, 17270146, 17505916
- PTPN3: DoRothEA, PAZAR; PMID 17558387
- PWP2: CollecTRI, DoRothEA, DoRothEA-A, HOCOMOCO, ORegAnno; PMID 22951020
- RAB27A: DoRothEA, ENCODE-proximal, PAZAR
- RAB36: DoRothEA, ENCODE-proximal, PAZAR
- RAB3GAP1 (RAB3 GTPase activating protein catalytic subunit 1): DoRothEA, PAZAR; PMID 17558387
- RAB3IL1: DoRothEA, ENCODE-distal, PAZAR
- RAD1: DoRothEA, ENCODE-proximal, PAZAR
- RAD51B: DoRothEA, PAZAR, ReMap; PMID 17558387
- RANBP1: DoRothEA, ENCODE-proximal, PAZAR
- RAP1A: DoRothEA, ENCODE-proximal, PAZAR
- REDIC1: ENCODE-distal
- RFTN1 (raftlin, lipid raft linker 1): DoRothEA, ENCODE-distal, PAZAR, ReMap
- RGS4: DoRothEA, JASPAR, PAZAR; PMID 17558387
- RHOBTB3: DoRothEA, ENCODE-proximal, PAZAR
- RIGI: ARACNe-GTEx, DoRothEA, ENCODE-proximal, PAZAR
- RIPOR3 (RIPOR family member 3): DoRothEA, ENCODE-distal, PAZAR
- RIT1: PAZAR; PMID 17558387
- RNF121: DoRothEA, ENCODE-proximal, PAZAR
- RNF213: ARACNe-GTEx, DoRothEA, ENCODE-proximal, JASPAR, PAZAR, ReMap
- RNLS (renalase, FAD dependent amine oxidase): DoRothEA, PAZAR; PMID 17558387
- RPAIN: KEGG
- RPL28: DoRothEA, ENCODE-proximal, PAZAR
- RPS9: DoRothEA, ENCODE-proximal, HOCOMOCO, PAZAR
- RRAGD: ENCODE-distal
- RSAD2 (radical S-adenosyl methionine domain containing 2): ARACNe-GTEx, DoRothEA, ENCODE-proximal, ReMap
- RSPH14: DoRothEA, ENCODE-proximal, PAZAR
- RTL10: ENCODE-proximal
- RUNX1: DoRothEA, ENCODE-proximal, PAZAR, ReMap
- RUSC2: DoRothEA, PAZAR; PMID 17558387
- S100A10: CollecTRI, DoRothEA, ExTRI, PAZAR, SIGNOR, TRRUST; PMID 12645529
- S100A8: DoRothEA, PAZAR; PMID 17558387
- SAMSN1: DoRothEA, ENCODE-distal, PAZAR, ReMap
- SBNO2: CollecTRI, DoRothEA, DoRothEA-A, ENCODE-proximal, ORegAnno, PAZAR; PMID 22951020
- SCARB1: CollecTRI, DoRothEA, ExTRI, GEREDB, PAZAR, ReMap, TRRUST; PMID 17998316
- SDF2L1: ENCODE-proximal
- SDHAF2: DoRothEA, ORegAnno; PMID 22951020
- SEC14L1: DoRothEA, PAZAR, ReMap; PMID 17558387
- SECTM1: ARACNe-GTEx, DoRothEA, ENCODE-proximal, PAZAR
- SEL1L: DoRothEA, PAZAR; PMID 17558387
- SELPLG: DoRothEA, ENCODE-proximal, PAZAR
- SEMA3A: DoRothEA, ENCODE-distal, PAZAR
- SEMA4B: CollecTRI, DoRothEA, DoRothEA-A, ENCODE-proximal, JASPAR, ORegAnno, PAZAR, ReMap; PMID 19122651, 22951020
- SERPINA3: DoRothEA, ORegAnno, PAZAR; PMID 9461605
- SFRP1 (secreted frizzled related protein 1): DoRothEA, PAZAR; PMID 17558387
- SLA: DoRothEA, PAZAR, ReMap; PMID 17558387
- SLC25A1: DoRothEA, ENCODE-proximal, PAZAR
- SLC25A44: DoRothEA, ENCODE-proximal, PAZAR
- SLC35F6: DoRothEA, ENCODE-proximal, PAZAR
- SLC39A12: DoRothEA, PAZAR; PMID 17558387
- SLC39A5 (solute carrier family 39 member 5): ENCODE-distal
- SMAD9: DoRothEA, PAZAR; PMID 17558387
- SMARCA4: CollecTRI, DoRothEA, ExTRI, PAZAR, TRRUST; PMID 16195385
- SMG1: DoRothEA, ENCODE-proximal, HOCOMOCO, JASPAR, PAZAR
- SMOC1: DoRothEA, PAZAR; PMID 17558387
- SNAP29: DoRothEA, ENCODE-proximal, PAZAR
- SNAPIN: DoRothEA, HOCOMOCO, JASPAR, PAZAR; PMID 17558387
- SNRNP27: CollecTRI, DoRothEA, DoRothEA-A, HOCOMOCO, JASPAR, ORegAnno, PAZAR; PMID 22951020
- SOCS3: CollecTRI, DoRothEA, DoRothEA-A, ENCODE-proximal, ExTRI, KEGG, PAZAR, ReMap, RegNetwork, SIGNOR, TFactS, TRED, TRRUST; PMID 10359822, 12639901, 14742442, 15339920, 17091494, 17558387, 19115200, 19122651 and 1 more
- SORT1: DoRothEA, ENCODE-distal, PAZAR
- SPTBN1: DoRothEA, ENCODE-proximal, PAZAR
- SSR1: ARACNe-GTEx, DoRothEA, ENCODE-proximal, PAZAR
- ST8SIA4: DoRothEA, PAZAR; PMID 17558387
- STAMBPL1: DoRothEA, PAZAR; PMID 17558387
- STAT1: CollecTRI, DoRothEA, ENCODE-proximal, ExTRI, PAZAR, ReMap, TFactS, TRRD; PMID 11390994, 12223098, 12388243, 16782051, 17558024, 20063384, 20110463, 20600850 and 10 more
- STAT2 (signal transducer and activator of transcription 2): ARACNe-GTEx, CollecTRI, DoRothEA, DoRothEA-A, ENCODE-proximal, PAZAR, TRRUST; PMID 16918696, 19122651
- STAT3: ARACNe-GTEx, CollecTRI, DoRothEA, DoRothEA-A, ENCODE-proximal, PAZAR, ReMap, TRRUST; PMID 17558387, 19122651, 22693070
- STEAP4: DoRothEA, ENCODE-proximal, JASPAR, PAZAR
- STIM1: DoRothEA, PAZAR; PMID 17558387
- SUCLA2: ARACNe-GTEx, DoRothEA, PAZAR; PMID 17558387
- SYNE1: DoRothEA, PAZAR; PMID 17558387
- SYNE2: DoRothEA, PAZAR; PMID 17558387
- TANGO2: ENCODE-proximal
- TAP1: ARACNe-GTEx, CollecTRI, DoRothEA, ENCODE-proximal, ExTRI, HOCOMOCO, NTNU.Curated, RegNetwork, SIGNOR, TRED, TRRUST; PMID 10975834, 14735146, 15240699, 15778351, 9632673
- TARS1: ARACNe-GTEx, DoRothEA, ENCODE-proximal, PAZAR
- TBKBP1: DoRothEA, PAZAR; PMID 17558387
- TBX21: CollecTRI, DoRothEA, ExTRI, KEGG, NTNU.Curated, TRRUST; PMID 16301649, 17575072, 18414429
- TCERG1: DoRothEA, PAZAR; PMID 17558387
- TFAP2C: DoRothEA, PAZAR; PMID 17558387
- THAP7 (THAP domain containing 7): ENCODE-proximal
- THBS1 (thrombospondin 1): DoRothEA, ENCODE-distal, HOCOMOCO, JASPAR, PAZAR
- THPO: DoRothEA, ENCODE-proximal, PAZAR
- THRSP (thyroid hormone responsive): DoRothEA, PAZAR; PMID 17558387
- TIMP1: CollecTRI, DoRothEA, GEREDB, RegNetwork, TRED, TRRUST; PMID 11918744, 12846741
- TKFC (triokinase and FMN cyclase): ENCODE-distal
- TLR3: ARACNe-GTEx, CollecTRI, DoRothEA, SIGNOR, TRRUST; PMID 16628196
- TMC1: DoRothEA, PAZAR; PMID 17558387
- TMEM140: DoRothEA, ENCODE-proximal, PAZAR
- TMEM45B: DoRothEA, PAZAR; PMID 17558387
- TMPRSS3: DoRothEA, ENCODE-proximal, PAZAR
- TNFRSF1A: CollecTRI, DoRothEA, ENCODE-proximal, ExTRI, PAZAR, ReMap; PMID 23376950
- TNFSF13B: ARACNe-GTEx, CollecTRI, CytReg, DoRothEA, ExTRI, IntAct, TRRUST; PMID 18334541, 23271704
- TOP1: DoRothEA, ENCODE-proximal, PAZAR
- TOP3B: DoRothEA, ENCODE-proximal, PAZAR
- TOX2: DoRothEA, PAZAR; PMID 17558387
- TP53: CollecTRI, DoRothEA, RegNetwork, TRED, TRRUST; PMID 14602726, 24655378
- TRIM21 (tripartite motif containing 21): ARACNe-GTEx, DoRothEA, ENCODE-proximal, PAZAR
- TRIM25 (tripartite motif containing 25): CollecTRI, DoRothEA, DoRothEA-A, HTRI, HTRIdb, PAZAR; PMID 17069755, 19122651
- TRIM34: ENCODE-proximal
- TRIM69: ARACNe-GTEx, DoRothEA, ENCODE-proximal, HOCOMOCO, PAZAR
- TRIM73: ENCODE-distal
- TRMT2A: ENCODE-proximal
- TSPAN15: DoRothEA, PAZAR; PMID 17558387
- TXNIP: DoRothEA, ENCODE-proximal, PAZAR
- TYMP: ARACNe-GTEx, DoRothEA, ENCODE-proximal, PAZAR
- TYROBP: DoRothEA, PAZAR; PMID 17558387
- UBAC1: DoRothEA, ENCODE-distal, PAZAR
- UBE2L3: DoRothEA, ENCODE-proximal, PAZAR
- UBE2L6 (ubiquitin conjugating enzyme E2 L6): ARACNe-GTEx, DoRothEA, ENCODE-proximal, PAZAR
- UBR1: CollecTRI, DoRothEA, DoRothEA-A, ENCODE-proximal, ORegAnno, PAZAR; PMID 19122651, 22951020
- UNC13A: DoRothEA, ENCODE-distal, PAZAR
- UPP1 (uridine phosphorylase 1): CollecTRI, DoRothEA, ExTRI, PAZAR, TRRUST; PMID 20544543
- UQCRQ: DoRothEA, ORegAnno; PMID 22951020
- USP18: ENCODE-proximal
- USP48: DoRothEA, ENCODE-proximal, JASPAR, PAZAR
- VEGFA: DoRothEA, KEGG, KEGG-MEDICUS, PAZAR
- VIP: CollecTRI, DoRothEA, DoRothEA-A, PAZAR, RegNetwork, TFactS, TRED, TRRUST; PMID 11259431, 12425940, 17558387, 7595475, 7708062, 7713908, 9642274
- VMP1: DoRothEA, PAZAR, ReMap; PMID 17558387
- VPS33B: CollecTRI, DoRothEA, DoRothEA-A, ORegAnno, PAZAR; PMID 22951020
- VPS35L: ARACNe-GTEx, DoRothEA, PAZAR; PMID 17558387
- VRK3: DoRothEA, ENCODE-proximal, PAZAR
- WARS1: ARACNe-GTEx, DoRothEA, ENCODE-proximal, ORegAnno, PAZAR, ReMap; PMID 8132584
- WDR25: DoRothEA, ENCODE-proximal, PAZAR
- WIPI1 (WD repeat domain, phosphoinositide interacting 1): DoRothEA, PAZAR; PMID 17558387
- WWOX: DoRothEA, PAZAR; PMID 17558387
- XAF1: CollecTRI, DoRothEA, ExTRI, GEREDB, GOA, TRRUST; PMID 18035482
- YDJC: ENCODE-proximal
- YPEL1: ENCODE-proximal
- YY1AP1: DoRothEA, PAZAR; PMID 17558387
- ZC3H4: DoRothEA, PAZAR; PMID 17558387
- ZC3HAV1: CollecTRI, DoRothEA, DoRothEA-A, ENCODE-proximal, ORegAnno, PAZAR, ReMap; PMID 19122651, 22951020
- ZC4H2: ENCODE-distal
- ZKSCAN2: DoRothEA, PAZAR; PMID 17558387
- ZNF223: ENCODE-proximal
- ZNF280A: ENCODE-proximal
- ZNF280D: DoRothEA, ENCODE-distal, ENCODE-proximal, PAZAR
- ZNF302: CollecTRI, DoRothEA, DoRothEA-A, ENCODE-proximal, HOCOMOCO, JASPAR, KEGG, PAZAR; PMID 19122651
- ZNF473: ENCODE-proximal
- ZNF516: DoRothEA, PAZAR; PMID 17558387
- ZNF595: ENCODE-proximal
- ZNF655: CollecTRI, DoRothEA, DoRothEA-A, ORegAnno, PAZAR; PMID 22951020
- ZNF718: ENCODE-proximal
